Reaction: 1-Chloro-2,2-bis(4'-chlorophenyl)ethane <-> HCl + Unsym-bis(4'-chlorophenyl)ethylene (SABIO-RK)